Organism: Homo sapiens

Regulation collected from pathway and interaction resources:
AURKA (Aurora kinase A) inhibits [this gene product] [PhosphoSite, SIGNOR, iPTMnet; PMID 21807936]
AR (Androgen receptor) regulates transcription of [this gene product] [HTRIdb; PMID 20610535]
ARX (Homeobox protein ARX) induces transcription of [this gene product] [ExTRI, NTNU.Curated; PMID 22355284]
ESR1 (Estrogen receptor) induces transcription of [this gene product] [ExTRI, NTNU.Curated, PAZAR, DoRothEA confidence D; PMID 18641796]
EWSR1 (RNA-binding protein EWS) represses transcription of [this gene product] [TRRUST; PMID 22323082]
FLI1 (Friend leukemia integration 1 transcription factor) represses transcription of [this gene product] [ExTRI, TRRUST, DoRothEA confidence D; PMID 22323082]
FOXO3 (Forkhead box protein O3) induces transcription of [this gene product] [TFactS; PMID 18239069]
FOXP3 (Forkhead box protein P3) regulates transcription of [this gene product] [HTRIdb; PMID 20554955]
STAT6 (Signal transducer and activator of transcription 6) regulates transcription of [this gene product] [PAZAR; PMID 21828071]
hsa-miR-3682 targets the mRNA of [this gene product] [miRTarBase; PMID 33033502]
Phosphorylation at Ser95 by AURKA [PhosphoSite, SIGNOR; PMID 21807936]
Binding partners, no direction known: EIF3D [HPRD, Lit-BM-17, SPIKE; PMID 11369516]; KRTAP4-12 [HPRD, SPIKE; PMID 16189514, 16713569]; MDFI [HPRD, IntAct, SPIKE; PMID 16189514, 19060904, 16713569]; PABPC4 [HPRD, Lit-BM-17, SPIKE; PMID 11369516, 17145710]; PLSCR1 [HPRD, SPIKE; PMID 16189514, 16713569]; RPL14 [HPRD, Lit-BM-17, SPIKE; PMID 11369516, 16189514]

Intercellular roles and location: intracellular

Target: PHLDA1
Identifier: Q8WV24
Protein name: Pleckstrin homology-like domain family A member 1